MNXR207078: reaction in the MetaNetX namespace

Reaction: PMF (MNXM01) [side 1] + Valyl-Tryptophanyl-Phenylalanine (MNXM1560799) [side 1] = PMF (MNXM01) [side 2] + Valyl-Tryptophanyl-Phenylalanine (MNXM1560799) [side 2]
Mass and charge balanced. Transport between compartments.
Compounds:
- PMF (MNXM01; mnx:PMF), H, charge 1, SMILES [H+]
- Valyl-Tryptophanyl-Phenylalanine (MNXM1560799; vmhM:valtrpphe), C25H30N4O4, charge 0, SMILES CC(C)C(N)C(O)=NC(CC1=CNC2=CC=CC=C12)C(O)=NC(CC1=CC=CC=C1)C(=O)O

The same reaction in each source database:
- VMH VALTRPPHEt: h [extracellular] + Valyl-Tryptophanyl-Phenylalanine [extracellular] => h [cytosol] + Valyl-Tryptophanyl-Phenylalanine [cytosol]
